Ube2i: innate immunity interactions
Curated in InnateDB. Organism: Mus musculus.

- Smap2 physically associates with Ube2i (physical association). two hybrid, PMID 18413247